Candidate Homo sapiens genes, from OCR of the figure and alias matching: ATF6, EIF2A, XBP1, ATF4

Caption: In response to increased in unfolded proteins in the ER lumen, three sensors located in the ER membrane, PERK, IRE1 and ATF6 activate the unfolded protein response. Under homeostatic conditions, PERK, IRE1 and ATF6 are bound by BiP, which suppresses their activity. In response to ER stress, BiP is recruited away from PERK, IRE1 and ATF6 to promote protein folding, which leads to activation of these ER stress sensors. PERK is a kinase, that auto-activates, dimerizes and phosphorylates its target eIF2, thereby preventing assembly of functional 80S ribosomes. Further, eIF2 directs selective translation of the transcription factor ATF4, which activates transcription of genes involved in the unfolded protein response. IRE1 is a bifunctional enzyme with kinase and endonuclease activity. In response to ER stress, IRE1 auto-phosphorylates via its kinase domain, which leads to dimerization and activation of its endonuclease activity. The endonuclease function of IRE1 degrades mRNA at the ER to decrease protein biosynthesis and also splices the transcript encoding XBP1, a second transcription factor directing expression of genes involved in restoring cellular homeostasis. ATF6 is a transcription factor that is anchored in the ER membrane, but in response to ER stress, it translocates to the Golgi, where the transcription factor domain is released from the membrane by sequential action of Site 1 (S1) and Site 2 (S2) proteases, allowing its translocation to the nuclease to activate transcription of UPR target genes. ATF4, XBP1 and ATF6 direct a transcriptional program that upregulates chaperones, components of the ERAD pathway, and factors involved in autophagy and apoptosis that act to restore cellular homeostasis or if the disruption to ER function cannot be resolved, initiate programmed cell death.
Paper: Bacteria, the ER and the Unfolded Protein Response: Friends or Foes?. Jean Celli, et al. Nat Rev Microbiol. ;13(2):71-82. PMC4447104, F1
Pathway figure: Bacteria, the ER and the Unfolded Protein Response: Friends or Foes?
